4-Hydroxy-5-phenyltetrahydro-1,3-oxazin-2-one (cpd16401) in ModelSEED biochemistry

formula C10H11NO3, charge 0, mass 193.0; SMILES O=C1NC(O)C(c2ccccc2)CO1; InChIKey XZZMJRBYVRSAOS-UHFFFAOYSA-N

KEGG C16595

Consumed in:
- 4-Hydroxy-5-phenyltetrahydro-1,3-oxazin-2-one => 3-Carbamoyl-2-phenylpropionaldehyde (rxn11837)
- NAD + 4-Hydroxy-5-phenyltetrahydro-1,3-oxazin-2-one => NADH + H+ + 5-Phenyl-1,3-oxazinane-2,4-dione (rxn11838, EC 1.1.1.1)